MNXR164479: reaction in the MetaNetX namespace

Reaction: 2 CO2 (MNXM13) + NADP(+) (MNXM5) + 2 a soluble [acyl-carrier protein] (MNXM740695) + a (5R,7S,8R,10E,12R,13S)-5,7,13-trihydroxy-8,12-dimethyl-3-oxotetradec-10-enoyl-[acp] (MNXM743921) = 3 H(+) (MNXM1) + 2 a malonyl-[acp] (MNXM731939) + NADPH (MNXM738702) + a (3S,4R,6E,8R,9S)-3,9-dihydroxy-4,8-dimethyldec-6-enoyl-[acp] (MNXM743922)
Mass and charge balanced.
Compounds:
- CO2 (MNXM13; chebi:16526), CO2, charge 0, SMILES O=C=O
- NADP(+) (MNXM5; chebi:58349), C21H25N7O17P3, charge -3, SMILES NC(=O)C1=CC=C[N+]([C@@H]2O[C@H](COP(=O)([O-])OP(=O)([O-])OC[C@H]3O[C@@H](N4C=NC5=C4N=CN=C5N)[C@H](OP(=O)([O-])[O-])[C@@H]3O)[C@@H](O)[C@H]2O)=C1
- a soluble [acyl-carrier protein] (MNXM740695; metacycM:ACP), C14H25N3O8PS*2, charge -1, SMILES [*]N[C@@H](COP(=O)([O-])OCC(C)(C)[C@@H](O)C(=O)NCCC(=O)NCCS)C([*])=O
- a (5R,7S,8R,10E,12R,13S)-5,7,13-trihydroxy-8,12-dimethyl-3-oxotetradec-10-enoyl-[acp] (MNXM743921; metacycM:MMPA-Product-ACP), C30H51N3O13PS*2, charge -1, SMILES [*]N[C@@H](COP(=O)([O-])OCC(C)(C)[C@@H](O)C(=O)NCCC(=O)NCCSC(=O)CC(=O)C[C@H](O)C[C@H](O)[C@H](C)C/C=C/[C@@H](C)[C@H](C)O)C([*])=O
- H(+) (MNXM1; mnx:PROTON), H, charge 1, SMILES [H+]
- a malonyl-[acp] (MNXM731939; metacycM:MALONYL-ACP), C17H26N3O11PS*2, charge -2, SMILES [*]N[C@@H](COP(=O)([O-])OCC(C)(C)[C@@H](O)C(=O)NCCC(=O)NCCSC(=O)CC(=O)[O-])C([*])=O
- NADPH (MNXM738702; chebi:57783), C21H26N7O17P3, charge -4, SMILES NC(=O)C1=CN([C@@H]2O[C@H](COP(=O)([O-])OP(=O)([O-])OC[C@H]3O[C@@H](N4C=NC5=C4N=CN=C5N)[C@H](OP(=O)([O-])[O-])[C@@H]3O)[C@@H](O)[C@H]2O)C=CC1
- a (3S,4R,6E,8R,9S)-3,9-dihydroxy-4,8-dimethyldec-6-enoyl-[acp] (MNXM743922; metacycM:MMPD-Product-ACP), C26H45N3O11PS*2, charge -1, SMILES [*]N[C@@H](COP(=O)([O-])OCC(C)(C)[C@@H](O)C(=O)NCCC(=O)NCCSC(=O)C[C@H](O)[C@H](C)C/C=C/[C@@H](C)[C@H](C)O)C([*])=O
EC numbers: 2.3.1.M61

The same reaction in each source database:
- MetaCyc RXN-19849: a (3S,4R,6E,8R,9S)-3,9-dihydroxy-4,8-dimethyldec-6-enoyl-[acp] + 2 a malonyl-[acp] + NADPH + 3 H+ => a (5R,7S,8R,10E,12R,13S)-5,7,13-trihydroxy-8,12-dimethyl-3-oxotetradec-10-enoyl-[acp] + 2 CO2 + 2 a soluble [acyl-carrier protein] + NADP+
